ribonuclease III RNAse III (rnc, PA0770)

Organism: Pseudomonas aeruginosa PAO1
Location: Cytoplasmic
General function: rRNA catabolic process, RNA processing
Specific function: RNA binding, ribonuclease III activity